Organism: Shewanella pealeana (strain ATCC 700345 / ANG-SQ1)

Sub-pathway: biotin from 7,8-diaminononanoate
Step 2 of 2: Biotin synthase, gene bioB (Spea_1801), UniProt A8H3I7, EC 2.8.1.6
  (4R,5S)-dethiobiotin + (sulfur carrier)-SH + 2 reduced [2Fe-2S]-[ferredoxin] + 2 S-adenosyl-L-methionine = (sulfur carrier)-H + biotin + 2 5'-deoxyadenosine + 2 L-methionine + 2 oxidized [2Fe-2S]-[ferredoxin] [RHEA:22060]
  Cofactors: [4Fe-4S] cluster, [2Fe-2S] cluster
  Function: Catalyzes the conversion of dethiobiotin (DTB) to biotin by the insertion of a sulfur atom into dethiobiotin via a radical-based mechanism.
  Evidence for the pathway: by sequence model

Pathway: biotin biosynthesis (cofactor biosynthesis) in Shewanella pealeana (strain ATCC 700345 / ANG-SQ1).
